A-factor gamma-butyrolactone biosynthesis (MetaCyc pathway; reactions matched in BKMS-react)

1. [(3S,4R)-4-(6-methylheptanoyl)-5-oxooxolan-3-yl]methyl phosphate + H2O = 2-isocapryloyl-3R-hydroxymethyl-gamma-butyrolactone + phosphate
   enzyme:  (EC 3.1.3)
   note: natural substrates
   ids: MetaCyc RXN-18611
2. [(3S,4R)-4-(6-methylheptanoyl)-5-oxooxolan-3-yl]methyl phosphate + NADP+ = [4-(6-methylheptanoyl)-5-oxo-2H-furan-3-yl]methyl phosphate + NADPH + H+
   enzyme: (4-alkanoyl-5-oxo-2,5-dihydrofuran-3-yl)methyl phosphate reductase (EC 1.3.1.113)
   note: natural substrates
   ids: MetaCyc RXN-18612
3. 8-methyl-3-oxononanoyl-[acp] + glycerone phosphate = 2-oxo-3-(phosphooxy)propyl 8-methyl-3-oxononanoate + soluble [acyl-carrier protein]
   enzyme: 2-oxo-3-(phosphooxy)propyl 3-oxoalkanoate synthase (EC 2.3.1.277)
   note: natural substrates, generic, protein
   ids: MetaCyc RXN-18614
4. 2-oxo-3-(phosphooxy)propyl 8-methyl-3-oxononanoate = [4-(6-methylheptanoyl)-5-oxo-2H-furan-3-yl]methyl phosphate + H2O
   enzyme: no enzyme assigned
   note: natural substrates
   ids: MetaCyc RXN-18613
Gene names in square brackets are Swiss-Prot proteins with that EC number.